Calcium pantothenate
KEGG compound C12276

## Properties
* Formula: (C9H16NO5)2. Ca
* Exact mass: 476.1683
* Mol weight: 476.53

## Comment
* Same as: D01082

## Cross-references
* CAS: 137-08-6
* PubChem: 14420
